Organism: Arabidopsis thaliana
Source: PlantGSEA

Genes (7):
AT1G24360, AT2G04540, AT2G22230, FAB1, FaTA, FATB, KASI

Gene list: PALMITATE_BIOSYNTHESIS_II_
palmitate biosynthesis II (bacteria and plants)
Collection: other
